Target: SNX25
Organism: Homo sapiens
Identifier: Q9H3E2
Protein name: Sorting nexin-25

Regulation collected from pathway and interaction resources:
1. AR (Androgen receptor) regulates transcription of SNX25 [HTRIdb; PMID 20610535]

Intercellular roles and location: intracellular